22 reactions in ModelSEED biochemistry, ordered through shared intermediates.

1. ATP:D-glucose 6-phosphotransferase (rxn00216): ATP + D-Glucose <=> ADP + H+ + D-glucose-6-phosphate. EC 2.7.1.1, 2.7.1.2; dG'0 -3.3 +/- 0.3 kcal/mol (openTECR)
2. Glucose 6 Phosphate Isomerase (rxn33838): D-glucose-6-phosphate <=> beta-D-Fructose 6-phosphate. EC 5.3.1.9; dG'0 0.7 +/- 0.3 kcal/mol (openTECR)
3. diphosphate:beta-D-fructose-6-phosphate 1-phosphotransferase (rxn15298): PPi + beta-D-Fructose 6-phosphate <=> Phosphate + H+ + beta-D-Fructose 1,6-bisphosphate. EC 2.7.1.90; dG'0 3.0 +/- 0.0 kcal/mol (openTECR)
4. beta-D-fructose-1,6-bisphosphate D-glyceraldehyde-3-phosphate-lyase (glycerone-phosphate-forming) (rxn15116): beta-D-Fructose 1,6-bisphosphate <=> Glycerone-phosphate + Glyceraldehyde3-phosphate. EC 4.1.2.13; dG'0 5.6 +/- 0.5 kcal/mol (openTECR)
5. D-glyceraldehyde-3-phosphate aldose-ketose-isomerase (rxn00747): Glyceraldehyde3-phosphate <=> Glycerone-phosphate. EC 5.3.1.1; dG'0 -1.9 +/- 0.1 kcal/mol (openTECR)
6. 2-phospho-D-glycerate hydro-lyase (phosphoenolpyruvate-forming) (rxn00459): 2-Phospho-D-glycerate <=> H2O + Phosphoenolpyruvate. EC 4.2.1.11; dG'0 -0.8 +/- 0.3 kcal/mol (openTECR)
7. ATP:pyruvate,water phosphotransferase (rxn00147): H2O + ATP + Pyruvate <=> Phosphate + AMP + Phosphoenolpyruvate + 2 H+. EC 2.7.9.2; dG'0 -2.5 +/- 0.0 kcal/mol (openTECR)
8. ATP:pyruvate 2-O-phosphotransferase (rxn00148): ATP + Pyruvate <=> ADP + Phosphoenolpyruvate + H+. EC 2.7.1.40; dG'0 4.7 +/- 1.1 kcal/mol (openTECR)
9. 2-Phospho-D-glycerate 2,3-phosphomutase (rxn01106): 2-Phospho-D-glycerate <=> 3-Phosphoglycerate. EC 5.4.2.1, 5.4.2.11, 5.4.2.12; dG'0 -1.4 +/- 0.2 kcal/mol (openTECR)
10. ATP:3-phospho-D-glycerate 1-phosphotransferase (rxn01100): ATP + 3-Phosphoglycerate <=> ADP + 1,3-Bisphospho-D-glycerate. EC 2.7.2.3; dG'0 4.9 +/- 0.3 kcal/mol (openTECR)
11. D-glyceraldehyde-3-phosphate:NAD+ oxidoreductase (phosphorylating) (rxn00781): NAD + Phosphate + Glyceraldehyde3-phosphate <=> NADH + H+ + 1,3-Bisphospho-D-glycerate. EC 1.2.1.12, 1.2.1.59; dG'0 0.5 +/- 0.6 kcal/mol (openTECR)
12. ATP:beta-D-glucose 6-phosphotransferase (rxn01169): ATP + beta-D-Glucose <=> ADP + H+ + beta-D-Glucose 6-phosphate. EC 2.7.1.1, 2.7.1.2; dG'0 -3.3 +/- 0.3 kcal/mol (openTECR)
13. beta-D-Glucose 6-phosphate ketol-isomerase (rxn02380): beta-D-Glucose 6-phosphate <=> D-fructose-6-phosphate. EC 5.3.1.9; dG'0 0.7 +/- 0.3 kcal/mol (openTECR)
14. ADP:D-glucose 6-phosphotransferase (rxn04042): ADP + D-Glucose <=> AMP + H+ + D-glucose-6-phosphate. EC 2.7.1.147; dG'0 -3.4 +/- 1.5 kcal/mol (dGPredictor)
15. unnamed reaction (rxn41481): Phosphate + AMP + 2 H+ => H2O + ATP + Pyruvate. EC 2.7.9.2; dG'0 -286.3 +/- 1.5 kcal/mol (dGPredictor)
16. unnamed reaction (rxn47178): ADP + H+ => ATP + Pyruvate. dG'0 -293.0 +/- 1.5 kcal/mol (dGPredictor)
17. D-glyceraldehyde 3-phosphate:NADP+ oxidoreductase (rxn00779): H2O + NADP + Glyceraldehyde3-phosphate => NADPH + 2 H+ + 3-Phosphoglycerate. EC 1.2.1.9; dG'0 -11.7 +/- 1.5 kcal/mol (dGPredictor)
18. ATP:D-fructose-6-phosphate 1-phosphotransferase (rxn15493): ATP + beta-D-Fructose 6-phosphate <=> ADP + H+ + beta-D-Fructose 1,6-bisphosphate. EC 2.7.1.11; dG'0 -4.7 +/- 0.7 kcal/mol (openTECR)
19. beta-D-Fructose 1,6-bisphosphate 1-phosphohydrolase (rxn15494): H2O + beta-D-Fructose 1,6-bisphosphate <=> Phosphate + beta-D-Fructose 6-phosphate. EC 3.1.3.11; dG'0 -2.7 +/- 1.1 kcal/mol (openTECR)
20. ADP:D-fructose-6-phosphate 1-phosphotransferase (rxn15952): ADP + beta-D-Fructose 6-phosphate <=> AMP + H+ + beta-D-Fructose 1,6-bisphosphate. EC 2.7.1.146; dG'0 -5.4 +/- 0.3 kcal/mol (eQuilibrator)
21. glyceraldehyde-3-phosphate dehydrogenase (ferredoxin) (rxn17211): H2O + Glyceraldehyde3-phosphate + 2 Oxidized-ferredoxins <=> 3 H+ + 3-Phosphoglycerate + 2 Reduced-ferredoxins. EC 1.2.7.6
22. glucose-6-phosphate isomerase (rxn20522): beta-D-Glucose 6-phosphate <=> beta-D-Fructose 6-phosphate. EC 5.3.1.9; dG'0 0.7 +/- 0.3 kcal/mol (openTECR)

These steps belong to the MetaCyc pathway Glycolysis.
Classes: Generation of Precursor Metabolite and Energy
Contains: D-sorbitol biosynthesis I; glycolysis I (from glucose 6-phosphate); glycolysis II (from fructose 6-phosphate); glycolysis III (from glucose); glycolysis IV (plant cytosol); glycolysis V (Pyrococcus)